# SLC34A2
Organism: Homo sapiens
Identifier: O95436
Protein name: Sodium-dependent phosphate transport protein 2B

Regulation collected from pathway and interaction resources:
1. NFIC (Nuclear factor 1 C-type) induces transcription of SLC34A2 [RegNetwork, TRED, TRRUST, DoRothEA confidence A; PMID 15458926]
2. Binding partners, no direction known: VDR [KEGG]

Intercellular roles and location: cell surface, intracellular, plasma membrane, receptor, transmembrane, transporter